notch1-rbpsuh
Signalling relations curated in SPIKE. Organism: Homo sapiens.

Complex with members: NOTCH1, RBPJ
Downstream: notch1-rbpsuh activates (+) HES5 by transcription regulation [Callahan 2000, PMID 10637481] [Arnett 2010, PMID 20972443]